One subsystem of Rienksma2014 - Genome-scale constraint-based metabolic model of M.tuberculosis (BioModels MODEL1411110000), a genome-scale metabolic model of Mycobacterium tuberculosis: 2 reactions and 2 genes.

- NH3 + C8-acyl-ACP-FAS => Acyl carrier protein fatty acid synthase complex + APO_LIPO in the cytoplasm. LIPB (EC 6.-.-.-), encoded by Rv2217.
- NAD+ + 2 Hydrogen sulfide + 2 S-Adenosyl-L-methionine + APO_LIPO => H+ + NADH + 2 Deoxyadenosine + 2 L-Methionine + Lipoamide in the cytoplasm. LIPA, encoded by Rv2218.

Subsystem: Lipoate biosynthesis